MNXR174290: adenylyl-[glutamate-ammonia ligase] hydrolase

Reaction: Adenylyl-glutamine-synthases (MNXM491083) + H2O (WATER) = Glutamine-synthases (MNXM525959) + AMP (MNXM728294)
Not balanced or not checked.
Compounds:
- Adenylyl-glutamine-synthases (MNXM491083; seedM:cpd22313)
- H2O (WATER; mnx:WATER), H2O, charge 0, SMILES [H]O[H]
- Glutamine-synthases (MNXM525959; seedM:cpd27178)
- AMP (MNXM728294; chebi:456215), C10H12N5O7P, charge -2, SMILES NC1=NC=NC2=C1N=CN2[C@@H]1O[C@H](COP(=O)([O-])[O-])[C@@H](O)[C@H]1O
EC numbers: 3.1.4.15 (Transferred entry: 2.7.7.89)

The same reaction in each source database:
- ModelSEED rxn17863 (adenylyl-[glutamate-ammonia ligase] hydrolase; 3.1.4.15-RXN.c; adenylyl(glutamine synthetase) hydrolase; adenylyl-[L-glutamate:ammonia ligase (ADP-forming)] adenylylhydrolase; adenylyl-[glutamine-synthetase]hydrolase): H2O + Adenylyl-glutamine-synthases = AMP + Glutamine-synthases
